Reactions and enzymes of one metabolic pathway
- epi-isozizaene synthase (EC 4.2.3.37): (2E,6E)-farnesyl diphosphate = (+)-epi-isozizaene + diphosphate
   note: natural substrates
   ids: KEGG R07830; MetaCyc RXN-9349; BRENDA BR48983
- no enzyme assigned: (+)-epi-isozizaene + dioxygen + reduced ferredoxin [iron-sulfur] cluster + H+ = (5S)-albaflavenol + H2O + oxidized ferredoxin [iron-sulfur] cluster
   note: This cytochrome-P450 enzyme, from the soil-dwelling bacterium |FRAME: TAX-100226|, catalyses two sequential allylic oxidation reactions. The substrate |FRAME: CPD-9959|, which is formed by the action of EC 4.2.3.37, |FRAME: MONOMER-13904|, is first oxidized to yield the epimeric intermediates (|FRAME: CPD-9961| and |FRAME: CPD-9960|, which can be further oxidized to yield the sesquiterpenoid antibiotic |FRAME: CPD-9962|.; natural substrates, generic, protein
   ids: MetaCyc RXN-9350
- no enzyme assigned: (+)-epi-isozizaene + dioxygen + reduced ferredoxin [iron-sulfur] cluster + H+ = (5R)-albaflavenol + H2O + oxidized ferredoxin [iron-sulfur] cluster
   note: This cytochrome-P450 enzyme, from the soil-dwelling bacterium |FRAME: TAX-100226|, catalyses two sequential allylic oxidation reactions. The substrate |FRAME: CPD-9959|, which is formed by the action of EC 4.2.3.37, |FRAME: MONOMER-13904|, is first oxidized to yield the epimeric intermediates (|FRAME: CPD-9961| and |FRAME: CPD-9960|, which can be further oxidized to yield the sesquiterpenoid antibiotic |FRAME: CPD-9962|.; natural substrates, generic, protein
   ids: MetaCyc RXN-9351
- no enzyme assigned: (5S)-albaflavenol + dioxygen + reduced ferredoxin [iron-sulfur] cluster + H+ = albaflavenone + H2O + oxidized ferredoxin [iron-sulfur] cluster
   note: This cytochrome-P450 enzyme, from the soil-dwelling bacterium |FRAME: TAX-100226|, catalyses two sequential allylic oxidation reactions. The substrate |FRAME: CPD-9959|, which is formed by the action of EC 4.2.3.37, |FRAME: MONOMER-13904|, is first oxidized to yield the epimeric intermediates (|FRAME: CPD-9961| and |FRAME: CPD-9960|, which can be further oxidized to yield the sesquiterpenoid antibiotic |FRAME: CPD-9962|.; natural substrates, generic, protein
   ids: MetaCyc RXN-9352
- no enzyme assigned: (5R)-albaflavenol + dioxygen + reduced ferredoxin [iron-sulfur] cluster + H+ = albaflavenone + H2O + oxidized ferredoxin [iron-sulfur] cluster
   note: This cytochrome-P450 enzyme, from the soil-dwelling bacterium |FRAME: TAX-100226|, catalyses two sequential allylic oxidation reactions. The substrate |FRAME: CPD-9959|, which is formed by the action of EC 4.2.3.37, |FRAME: MONOMER-13904|, is first oxidized to yield the epimeric intermediates (|FRAME: CPD-9961| and |FRAME: CPD-9960|, which can be further oxidized to yield the sesquiterpenoid antibiotic |FRAME: CPD-9962|.; natural substrates, generic, protein
   ids: MetaCyc RXN-9353
Gene names in square brackets are Swiss-Prot proteins with that EC number.

Pathway: albaflavenone biosynthesis (MetaCyc pathway; reactions matched in BKMS-react)